8-methylmenaquinone-6 (cpd34598) in ModelSEED biochemistry

formula C42H58O2, charge 0, mass 594.919; SMILES CC(C)=CCC/C(C)=C/CC/C(C)=C/CC/C(C)=C/CC/C(C)=C/CC/C(C)=C/CC1=C(C)C(=O)c2c(C)cccc2C1=O; InChIKey HAMLBJAJFRKXHQ-RCIYGOBDSA-N

Synonyms: 2-[(2E,6E,10E,14E,18E)-3,7,11,15,19,23-hexamethyltetracosa-2,6,10,14,18,22-hexaen-1-yl]-3,5-dimethylnaphthalene-1,4-dione; 8-MMK-6; 8-MMK6; MMK-6; thermoplasmaquinone-6

MetaCyc CPD-19843; ChEBI 134356

Formed in:
- 2 S-Adenosyl-L-methionine + Menaquinone6 + Reduced-flavodoxins <=> S-Adenosyl-homocysteine + L-Methionine + 5'-Deoxyadenosine + Oxidized-flavodoxins + 8-methylmenaquinone-6 (rxn47748)
- Fumarate + 8-methylmenaquinol-6 => Succinate + 8-methylmenaquinone-6 (rxn53214)